Pathway: coenzyme A biosynthesis
Organism: Geotalea uraniireducens (strain Rf4) (Geobacter uraniireducens)

Class: Cofactor biosynthesis

Sub-pathway: CoA from (R)-pantothenate
Step 1 of 5: Type III pantothenate kinase, gene coaX (Gura_2816), UniProt A5G5C1, EC 2.7.1.33
  (R)-pantothenate + ATP = (R)-4'-phosphopantothenate + ADP + H(+) [RHEA:16373]
  Cofactors: NH4(+), K(+)
  Location: Cytoplasm
  Function: Catalyzes the phosphorylation of pantothenate (Pan), the first step in CoA biosynthesis.
  Evidence for the pathway: by sequence model
Step 4 of 5: Phosphopantetheine adenylyltransferase, gene coaD (Gura_2500), UniProt A5G4G0, EC 2.7.7.3
  (R)-4'-phosphopantetheine + ATP + H(+) = 3'-dephospho-CoA + diphosphate [RHEA:19801]
  Cofactors: Mg(2+)
  Location: Cytoplasm
  Function: Reversibly transfers an adenylyl group from ATP to 4'-phosphopantetheine, yielding dephospho-CoA (dPCoA) and pyrophosphate.
  Evidence for the pathway: by sequence model
